# 17,18-epoxy-17-hydroxycur-19-ene:NADP+ oxidoreductase
KEGG reaction R13333

Equation
18-Hydroxynorfluorocurarine + NADPH + H+ <=> Wieland-Gumlich aldehyde + NADP+

Compounds
- NADPH (C00005, C21H30N7O17P3)
- NADP+ (C00006, C21H29N7O17P3)
- H+ (C00080, H)
- 18-Hydroxynorfluorocurarine (C22924, C19H20N2O2)
- Wieland-Gumlich aldehyde (C22925)

Substrate-product pairs
- 18-Hydroxynorfluorocurarine / Wieland-Gumlich aldehyde (RC03589)

Pathways
- Indole alkaloid biosynthesis (map00901)
- Metabolic pathways (map01100)
- Biosynthesis of secondary metabolites (map01110)

Modules
- Strychnine biosynthesis, geissoschizine => strychnine (M00980)

Enzymes
- 18-hydroxynorfluorocurarine reductase (EC 1.5.1.57)

Orthologs
- 18-hydroxynorfluorocurarine reductase (WS, K27783)

Comment
- Wieland-Gumlich aldehyde synthase

References
- Hong B et al. Biosynthesis of strychnine. Nature 607:617-622 (2022) PMID:35794473
